Organism: Mus musculus

Ligands in cell-cell communication lists:
- Nrxn1 (Neurexin-1): listed by Baccin 2020, CellChatDB v2, ConnectomeDB2025, LIANA mouse consensus, NeuronChatDB, OmniPath ligrecextra; NRXN signalling; cell-cell contact; KEGG: mmu04514; Synaptic-adhesion-molecule; inferred from the human pair; membrane ligand; curators' verdict: not expressed; PMID 17042500, 22626542, 8576240, 22626543
- Nrxn2 (Neurexin-2): listed by Baccin 2020, CellChatDB v2, ConnectomeDB2025, LIANA mouse consensus, NeuronChatDB, OmniPath ligrecextra; NRXN signalling; cell-cell contact; KEGG: mmu04514; Synaptic-adhesion-molecule; membrane ligand; curators' verdict: not expressed; PMID 21424692, 22626544, 22626545
- Nrxn3 (Neurexin-3): listed by Baccin 2020, CellChatDB v2, NeuronChatDB, OmniPath ligrecextra; NRXN signalling; cell-cell contact; KEGG: mmu04514; Synaptic-adhesion-molecule; membrane ligand; curators' verdict: not expressed
- Ptprt (Receptor-type tyrosine-protein phosphatase T): listed by NicheNet v1; predicted

Receptor: Nlgn2
Protein name: Neuroligin-2